Organism: Homo sapiens

Complexes listed under this subunit:
1. HT_SC_Cluster146: [this subunit], TOMM40L, YME1L1 [Compleat]
2. [this subunit] x2, TOMM20, TOMM5 x2, TOMM6 x2, TOMM22 x2, TOMM7 x2 [PDB; PDB:8xva]
3. [this subunit] x2, TOMM5 x2, TOMM6 x2, TOMM22 x2, TOMM7 x2 [PDB; PDB:7cp9, PDB:7vc4, PDB:7ck6, PDB:7vd2, PDB:7vdd, PDB:8xdn]
4. [this subunit] x4, VDAC2 x2, TOMM20 x2, TOMM5 x4, TOMM6 x4, PINK1 x2, TOMM22 x4, TOMM7 x4 [PDB; PDB:9eij, PDB:9eih, PDB:9eii]
5. TOM7 120K intermediate assembly complex (TOM7, TOM22, TOM40), mitochondrial: [this subunit], TOMM22, TOMM7 [CORUM; PMID 12198123]
6. mitochondrial outer membrane translocase complex: TOMM70, [this subunit], TOMM20, TOMM20L, TOMM40L, TOMM22, TOMM7 [Compleat; PMID 9774667]
7. mitochondrial outer membrane translocase complex: TOMM70, [this subunit], TOMM20, TOMM20L, TOMM5, TOMM22, TOMM7 [Compleat; PMID 18331822, 7498524, 15644312, 12198123]
8. TOM40 complex: TOMM70 x2, [this subunit] x2, TOMM20 x2, TOMM5 x2, TOMM6 x2, TOMM22 x2, TOMM7 x2 [CORUM, ComplexPortal, SIGNOR; PMID 18331822, 14755292, 33083003; PDB:7CK6]

Subunit: TOMM40